Organism: Streptococcus pyogenes serotype M5 (strain Manfredo)

Sub-pathway: L-seryl-tRNA(Sec) from L-serine and tRNA(Sec)
Step 1 of 1: Serine--tRNA ligase, gene serS (SpyM50362), UniProt A2RCY1, EC 6.1.1.11
  tRNA(Ser) + L-serine + ATP = L-seryl-tRNA(Ser) + AMP + diphosphate + H(+) [RHEA:12292]
  tRNA(Sec) + L-serine + ATP = L-seryl-tRNA(Sec) + AMP + diphosphate + H(+) [RHEA:42580]
  Location: Cytoplasm
  Function: Catalyzes the attachment of serine to tRNA(Ser). Is also able to aminoacylate tRNA(Sec) with serine, to form the misacylated tRNA L-seryl-tRNA(Sec), which will be further converted into selenocysteinyl-tRNA(Sec).
  Evidence for the pathway: by sequence model

Pathway: selenocysteinyl-tRNA(Sec) biosynthesis (aminoacyl-trna biosynthesis) in Streptococcus pyogenes serotype M5 (strain Manfredo).
